# Cldn3
Organism: Mus musculus
Protein name: Claudin-3

Ligands in cell-cell communication lists:
1. Cldn3 (Claudin-3): listed by CellChatDB v2; CLDN signalling; cell-cell contact; PMID 31942240